PTPLAD2 (Very-long-chain (3R)-3-hydroxyacyl-CoA dehydratase 4, Q5VWC8), Homo sapiens
============================================================

Lipid metabolism enzyme curated in SwissLipids (SLP:000000440). Curated reactions: 1.

1. (3R)-hydroxyhexadecanoyl-CoA => (2E)-hexadecenoyl-CoA + H2O (RHEA:39160)